Arsenic Trioxide (part 11 of 26)
Homo sapiens, Comparative Toxicogenomics Database, MeSH D000077237

- MARVELD1 protein inhibits the reaction [Arsenic Trioxide results in decreased expression of TXNRD1 mRNA] (PMID 31205918)
- MARVELD1 protein inhibits the reaction [Arsenic Trioxide results in decreased expression of TXNRD1 protein] (PMID 31205918)
- MARVELD1 protein inhibits the reaction [Arsenic Trioxide results in increased cleavage of PARP1 protein] (PMID 31205918)
- MARVELD1 protein results in decreased susceptibility to Arsenic Trioxide (PMID 31205918)
- [MARVELD1 protein results in decreased susceptibility to Arsenic Trioxide] which results in decreased cleavage of PARP1 protein (PMID 31205918)
- [MARVELD1 protein results in decreased susceptibility to Arsenic Trioxide] which results in increased expression of TXNRD1 mRNA (PMID 31205918)
- [MARVELD1 protein results in decreased susceptibility to Arsenic Trioxide] which results in increased expression of TXNRD1 protein (PMID 31205918)
- Arsenic Trioxide inhibits the reaction [4-aminophenylarsenoxide binds to MAT2B protein] (PMID 26598702)
- S-Adenosylmethionine inhibits the reaction [Arsenic Trioxide results in increased expression of MBD2 protein] (PMID 22558281)
- 3-(4-methylphenylsulfonyl)-2-propenenitrile inhibits the reaction [Arsenic Trioxide results in decreased expression of MCL1 mRNA] (PMID 32305283)
- 3-(4-methylphenylsulfonyl)-2-propenenitrile inhibits the reaction [Arsenic Trioxide results in decreased expression of MCL1 protein] (PMID 32305283)
- 4-(4-fluorophenyl)-2-(4-hydroxyphenyl)-5-(4-pyridyl)imidazole inhibits the reaction [Arsenic Trioxide results in decreased expression of MCL1 mRNA] (PMID 32305283)
- 4-(4-fluorophenyl)-2-(4-hydroxyphenyl)-5-(4-pyridyl)imidazole inhibits the reaction [Arsenic Trioxide results in decreased expression of MCL1 protein] (PMID 32305283)
- Acetylcysteine inhibits the reaction [Arsenic Trioxide promotes the reaction [Ethacrynic Acid results in decreased expression of MCL1 protein]] (PMID 23082001)
- [Arsenic Trioxide co-treated with Aprepitant] results in decreased expression of MCL1 mRNA (PMID 30145367)
- [Arsenic Trioxide co-treated with sepantronium] results in decreased expression of MCL1 protein (PMID 32305283)
- Arsenic Trioxide promotes the reaction [Ethacrynic Acid results in decreased expression of MCL1 protein] (PMID 23082001)
- benzyloxycarbonylleucyl-leucyl-leucine aldehyde inhibits the reaction [Arsenic Trioxide promotes the reaction [Ethacrynic Acid results in decreased expression of MCL1 protein]] (PMID 23082001)
- benzyloxycarbonylleucyl-leucyl-leucine aldehyde inhibits the reaction [Arsenic Trioxide results in decreased expression of MCL1 protein] (PMID 32305283)
- [Curcumin co-treated with Arsenic Trioxide] results in decreased expression of MCL1 protein (PMID 34675983)
- MCL1 mutant form promotes the reaction [[Arsenic Trioxide co-treated with Ethacrynic Acid] results in increased cleavage of PARP1 protein] (PMID 23082001)
- MCL1 mutant form results in increased susceptibility to [Ethacrynic Acid co-treated with Arsenic Trioxide] (PMID 23082001)
- MMP9 protein inhibits the reaction [Arsenic Trioxide results in decreased expression of MCL1 protein] (PMID 24956101)
- N-(4-methoxybenzyl)-N'-(5-nitro-1,3-thiazol-2-yl)urea inhibits the reaction [Arsenic Trioxide results in decreased expression of MCL1 protein] (PMID 32305283)
- NSC 680410 promotes the reaction [Arsenic Trioxide results in decreased expression of MCL1 protein] (PMID 32305283)
- [NVP-BKM120 co-treated with Arsenic Trioxide] results in decreased expression of MCL1 mRNA (PMID 30316766)
- pyrazolanthrone inhibits the reaction [Arsenic Trioxide promotes the reaction [Ethacrynic Acid results in decreased expression of MCL1 protein]] (PMID 23082001)
- [Sirolimus co-treated with Arsenic Trioxide] results in decreased expression of MCL1 protein (PMID 25758096)
- trichostatin A inhibits the reaction [Arsenic Trioxide results in decreased expression of MCL1 protein] (PMID 32305283)
- Arsenic Trioxide inhibits the reaction [4-aminophenylarsenoxide binds to MCM2 protein] (PMID 26598702)
- Arsenic Trioxide inhibits the reaction [4-aminophenylarsenoxide binds to MCM7 protein] (PMID 26598702)
- [Tretinoin co-treated with Arsenic Trioxide] results in decreased expression of MCTP1 mRNA (PMID 15894607)
- Arsenic Trioxide inhibits the reaction [4-aminophenylarsenoxide binds to MDFI protein] (PMID 26598702)
- Arsenic Trioxide inhibits the reaction [4-aminophenylarsenoxide binds to MDH1 protein] (PMID 26598702)
- [Arsenic Trioxide co-treated with Tretinoin] results in increased expression of ME1 mRNA (PMID 38179723)
- ME1 protein results in decreased susceptibility to Arsenic Trioxide (PMID 20707922)
- Arsenic Trioxide results in increased localization of [MECOM protein co-treated with SUMO1 protein] (PMID 23770046)
- MECOM protein results in increased susceptibility to Arsenic Trioxide (PMID 15203277)
- Arsenic Trioxide inhibits the reaction [4-aminophenylarsenoxide binds to MED1 protein] (PMID 26598702)
- [Arsenic Trioxide results in decreased expression of MEG3 protein] which results in increased expression of NQO1 protein (PMID 37424815)
- MEG3 inhibits the reaction [Arsenic Trioxide results in increased expression of NQO1 protein] (PMID 37424815)
- MEG3 protein affects the reaction [Arsenic Trioxide results in decreased expression of PKM mRNA] (PMID 31003765)
- MEG3 protein affects the reaction [Arsenic Trioxide results in decreased expression of PKM protein] (PMID 31003765)
- MEG3 protein affects the reaction [Arsenic Trioxide results in decreased expression of VIM protein] (PMID 31003765)
- PKM protein inhibits the reaction [Arsenic Trioxide results in increased expression of MEG3 mRNA] (PMID 31003765)
- Arsenic Trioxide inhibits the reaction [4-aminophenylarsenoxide binds to MESD protein] (PMID 26598702)
- Arsenic Trioxide inhibits the reaction [4-aminophenylarsenoxide binds to METAP1 protein] (PMID 26598702)
- Arsenic Trioxide inhibits the reaction [4-aminophenylarsenoxide binds to METTL1 protein] (PMID 26598702)
- Arsenic Trioxide promotes the reaction [METTL14 protein binds to NLRP3 mRNA] (PMID 35226250)
- METTL14 protein promotes the reaction [Arsenic Trioxide results in increased expression of NLRP3 protein] (PMID 35226250)
- METTL14 protein promotes the reaction [Arsenic Trioxide results in increased stability of NLRP3 mRNA] (PMID 35226250)
- MGAT4B protein results in decreased susceptibility to Arsenic Trioxide (PMID 20707922)
- Arsenic Trioxide inhibits the reaction [4-aminophenylarsenoxide binds to MICU3 protein] (PMID 26598702)
- Arsenic Trioxide inhibits the reaction [4-aminophenylarsenoxide binds to MIF protein] (PMID 26598702)
- MIR155 mRNA inhibits the reaction [Arsenic Trioxide results in decreased expression of NQO1 protein] (PMID 29260515)
- [Arsenic Trioxide co-treated with MIR15A co-treated with MIR16-1] results in increased cleavage of PARP1 protein (PMID 21056550)
- [MIR15A protein co-treated with MIR16-1 protein] results in increased susceptibility to Arsenic Trioxide (PMID 21056550)
- Acetylcysteine inhibits the reaction [Arsenic Trioxide results in decreased expression of MIR182 mRNA] (PMID 29662624)
- TGFB1 protein inhibits the reaction [Arsenic Trioxide results in decreased expression of MIR182 mRNA] (PMID 29662624)
- TGFB1 protein inhibits the reaction [Arsenic Trioxide results in decreased expression of MIR183 mRNA] (PMID 29662624)
- MIR19A affects the susceptibility to Arsenic Trioxide (PMID 20857258)
- MIR19A inhibits the reaction [Arsenic Trioxide results in increased expression of PTEN protein] (PMID 20857258)
- MIR21 mRNA promotes the reaction [Arsenic Trioxide results in decreased expression of SP1 protein] (PMID 25395240)
- MIR21 results in decreased susceptibility to Arsenic Trioxide (PMID 21187093)
- NFE2L2 promotes the reaction [Arsenic Trioxide results in increased expression of MIR21 protein] (PMID 38295932)
- Arsenic Trioxide inhibits the reaction [PRAM1 protein results in decreased expression of MIR210 mRNA] (PMID 18941112)
- Arsenic Trioxide inhibits the reaction [PRAM1 protein results in decreased expression of MIR23A mRNA] (PMID 18941112)
- MIR29A protein affects the reaction [Arsenic Trioxide results in decreased expression of PPM1D protein] (PMID 21175813)
- MIR376A1 protein results in decreased susceptibility to Arsenic Trioxide (PMID 23373993)
- [Arsenic Trioxide results in decreased methylation of MIR491 gene] which results in increased expression of MIR491 mRNA (PMID 25196641, 25196641)
- [Arsenic Trioxide results in increased expression of MIR491 mRNA] which results in decreased expression of SMAD3 mRNA (PMID 25196641)
- MIR491 affects the reaction [Arsenic Trioxide results in decreased expression of SMAD3 mRNA] (PMID 25304214)
- MIR491 affects the reaction [Arsenic Trioxide results in decreased expression of SNAI1 mRNA] (PMID 25304214)
- MIR491 mRNA affects the reaction [Arsenic Trioxide results in decreased expression of MMP2 mRNA] (PMID 24680928)
- MIR491 mRNA affects the reaction [Arsenic Trioxide results in decreased expression of MMP9 mRNA] (PMID 24680928)
- MIR491 mRNA affects the reaction [Arsenic Trioxide results in decreased expression of SNAI1 protein] (PMID 24680928)
- MIR491 mRNA affects the reaction [Arsenic Trioxide results in decreased expression of SNAI2 protein] (PMID 24680928)
- MIR491 mRNA affects the reaction [Arsenic Trioxide results in decreased expression of VIM protein] (PMID 24680928)
- MIR491 mRNA affects the reaction [Arsenic Trioxide results in decreased phosphorylation of and affects the localization of RELA protein] (PMID 24680928)
- MIR491 mRNA promotes the reaction [Arsenic Trioxide results in decreased expression of SMAD3 mRNA] (PMID 25196641)
- MIR491 mRNA promotes the reaction [Arsenic Trioxide results in decreased expression of VEGFA mRNA] (PMID 25196641)
- S-Adenosylmethionine inhibits the reaction [Arsenic Trioxide results in increased expression of MIR491 mRNA] (PMID 24680928)
- MIR539 results in increased susceptibility to Arsenic Trioxide (PMID 27717846)
- TGFB1 protein inhibits the reaction [Arsenic Trioxide results in decreased expression of MIR96 mRNA] (PMID 29662624)
- MISP protein results in decreased susceptibility to Arsenic Trioxide (PMID 20707922)
- 3-(2,4-dichloro-5-methoxyphenyl)-2-sulfanyl-4(3H)-quinazolinone inhibits the reaction [Arsenic Trioxide results in decreased expression of MKI67 mRNA] (PMID 27318970)
- Arsenic Trioxide promotes the reaction [Ascorbic Acid results in decreased expression of MKI67 protein] (PMID 38160894)
- Ascorbic Acid promotes the reaction [Arsenic Trioxide results in decreased expression of MKI67 protein] (PMID 38160894)
- Arsenic Trioxide results in increased phosphorylation of and results in increased activity of MKNK1 protein (PMID 18299328)
- MKNK1 protein results in decreased susceptibility to Arsenic Trioxide (PMID 18299328)
- Arsenic Trioxide results in increased phosphorylation of and results in increased activity of MKNK2 protein (PMID 18299328)
- MKNK2 protein results in decreased susceptibility to Arsenic Trioxide (PMID 18299328)
- [acetyl-11-ketoboswellic acid co-treated with Arsenic Trioxide] results in decreased activity of MMP1 protein (PMID 21078271)
- [acetyl-11-ketoboswellic acid co-treated with Arsenic Trioxide] results in decreased expression of MMP1 mRNA (PMID 21078271)
- [acetyl-11-ketoboswellic acid co-treated with Arsenic Trioxide] results in decreased secretion of MMP1 protein (PMID 21078271)
- Arsenic Trioxide inhibits the reaction [TNF protein results in increased expression of MMP1 mRNA] (PMID 23253724)
- Arsenic Trioxide inhibits the reaction [TNF protein results in increased secretion of and results in increased activity of MMP1 protein] (PMID 23253724)
- [Arsenic Trioxide co-treated with Silybin] results in decreased expression of MMP14 mRNA (PMID 21969006)
- Arsenic Trioxide inhibits the reaction [Silybin results in increased expression of MMP14 mRNA] (PMID 21969006)
- [acetyl-11-ketoboswellic acid co-treated with Arsenic Trioxide] results in decreased activity of MMP2 protein (PMID 21078271)
- [acetyl-11-ketoboswellic acid co-treated with Arsenic Trioxide] results in decreased expression of MMP2 mRNA (PMID 21078271)
- [acetyl-11-ketoboswellic acid co-treated with Arsenic Trioxide] results in decreased secretion of MMP2 protein (PMID 21078271)
- Acetylcysteine inhibits the reaction [Arsenic Trioxide results in decreased expression of MMP2 mRNA] (PMID 21540248)
- Acetylcysteine inhibits the reaction [Arsenic Trioxide results in decreased secretion of MMP2 protein] (PMID 15962302)
- [Arsenic Trioxide co-treated with Silybin] results in decreased activity of MMP2 protein (PMID 21969006)
- [Arsenic Trioxide co-treated with Silybin] results in decreased expression of MMP2 mRNA (PMID 21969006)
- Arsenic Trioxide inhibits the reaction [Tetradecanoylphorbol Acetate results in increased secretion of MMP2 protein] (PMID 15962302)
- Arsenic Trioxide inhibits the reaction [TNF protein results in increased expression of MMP2 mRNA] (PMID 23253724)
- Arsenic Trioxide inhibits the reaction [TNF protein results in increased secretion of and results in increased activity of MMP2 protein] (PMID 23253724)
- Arsenic Trioxide promotes the reaction [Berberine results in decreased activity of MMP2 protein] (PMID 18294404)
- Arsenic Trioxide results in decreased expression of and results in decreased secretion of MMP2 protein (PMID 15962302)
- Berberine promotes the reaction [Arsenic Trioxide results in decreased activity of MMP2 protein] (PMID 18294404)
- Celecoxib promotes the reaction [Arsenic Trioxide results in decreased expression of MMP2 mRNA] (PMID 21540248)
- Celecoxib promotes the reaction [Arsenic Trioxide results in decreased expression of MMP2 protein] (PMID 21540248)
- [Erlotinib Hydrochloride co-treated with Arsenic Trioxide] results in decreased expression of MMP2 mRNA (PMID 29274334)
- Silybin promotes the reaction [Arsenic Trioxide results in decreased expression of MMP2 mRNA] (PMID 21969006)
- [acetyl-11-ketoboswellic acid co-treated with Arsenic Trioxide] results in decreased activity of MMP9 protein (PMID 21078271)
- [acetyl-11-ketoboswellic acid co-treated with Arsenic Trioxide] results in decreased expression of MMP9 mRNA (PMID 21078271)
- [acetyl-11-ketoboswellic acid co-treated with Arsenic Trioxide] results in decreased secretion of MMP9 protein (PMID 21078271)
- Acetylcysteine inhibits the reaction [Arsenic Trioxide results in decreased expression of MMP9 mRNA] (PMID 19350554)
- Acetylcysteine inhibits the reaction [Arsenic Trioxide results in decreased secretion of MMP9 protein] (PMID 15962302)
- [Arsenic Trioxide co-treated with apatinib] results in decreased expression of MMP9 protein (PMID 39223679)
- [Arsenic Trioxide co-treated with Silybin] results in decreased expression of MMP9 mRNA (PMID 21969006)
- Arsenic Trioxide inhibits the reaction [Tetradecanoylphorbol Acetate results in increased expression of MMP9 mRNA] (PMID 23253724)
- Arsenic Trioxide inhibits the reaction [Tetradecanoylphorbol Acetate results in increased secretion of and results in increased activity of MMP9 protein] (PMID 23253724)
- Arsenic Trioxide inhibits the reaction [Tetradecanoylphorbol Acetate results in increased secretion of MMP9 protein] (PMID 15962302)
- Arsenic Trioxide results in decreased expression of and results in decreased secretion of MMP9 protein (PMID 15962302)
- Arsenic Trioxide results in increased expression of and affects the localization of and results in decreased secretion of MMP9 protein (PMID 24956101)
- benzyloxycarbonyl-valyl-alanyl-aspartyl-fluoromethane inhibits the reaction [Arsenic Trioxide results in increased expression of and affects the localization of MMP9 protein] (PMID 24956101)
- benzyloxycarbonyl-valyl-alanyl-aspartyl-fluoromethane inhibits the reaction [Arsenic Trioxide results in increased expression of MMP9 mRNA] (PMID 24956101)
- Dactinomycin inhibits the reaction [Arsenic Trioxide results in increased expression of MMP9 mRNA] (PMID 24956101)
- [Erlotinib Hydrochloride co-treated with Arsenic Trioxide] results in decreased expression of MMP9 mRNA (PMID 29274334)
- MMP9 protein results in decreased susceptibility to Arsenic Trioxide (PMID 24956101)
- SB 203580 inhibits the reaction [Arsenic Trioxide results in increased expression of MMP9 mRNA] (PMID 27829220)
- SB 203580 inhibits the reaction [Arsenic Trioxide results in increased expression of MMP9 protein] (PMID 27829220)
- [Silybin co-treated with Arsenic Trioxide] results in decreased activity of MMP9 protein (PMID 21969006)
- SR 11302 inhibits the reaction [Arsenic Trioxide results in increased expression of MMP9 mRNA] (PMID 27829220)
- SR 11302 inhibits the reaction [Arsenic Trioxide results in increased expression of MMP9 protein] (PMID 27829220)
- zinc protoporphyrin promotes the reaction [Arsenic Trioxide results in increased expression of MMP9 protein] (PMID 27829220)
- [Tretinoin co-treated with Arsenic Trioxide] results in increased expression of MPDU1 mRNA (PMID 15894607)
- Arsenic Trioxide inhibits the reaction [Tretinoin results in decreased expression of MPO protein] (PMID 11133770)
- [Tretinoin co-treated with Arsenic Trioxide co-treated with Butyrates] results in decreased expression of MPO mRNA (PMID 12130515)
- [Tretinoin co-treated with Arsenic Trioxide co-treated with hexamethylene bisacetamide] results in decreased expression of MPO mRNA (PMID 12130515)
- [Tretinoin co-treated with Arsenic Trioxide] results in decreased expression of MPO mRNA (PMID 12130515)
- Arsenic Trioxide inhibits the reaction [4-aminophenylarsenoxide binds to MRPL37 protein] (PMID 26598702)
- MRPL49 protein results in decreased susceptibility to Arsenic Trioxide (PMID 20707922)
- Arsenic Trioxide inhibits the reaction [4-aminophenylarsenoxide binds to MSH2 protein] (PMID 26598702)
- Arsenic Trioxide promotes the reaction [MSI1 protein results in increased expression of MYC protein] (PMID 29486283)
- Arsenic Trioxide promotes the reaction [MSI1 protein results in increased expression of POU5F1 protein] (PMID 29486283)
- Arsenic Trioxide promotes the reaction [MSI1 protein results in increased expression of SOX2 protein] (PMID 29486283)
- MSI1 protein affects the reaction [Arsenic Trioxide results in increased expression of MYC protein] (PMID 29486283)
- MSI1 protein affects the reaction [Arsenic Trioxide results in increased expression of POU5F1 protein] (PMID 29486283)
- MSI1 protein affects the reaction [Arsenic Trioxide results in increased expression of SOX2 protein] (PMID 29486283)
- MSL2 protein results in increased susceptibility to Arsenic Trioxide (PMID 20707922)
- [Dasatinib co-treated with Arsenic Trioxide] results in decreased expression of MSMO1 mRNA (PMID 29266867)
- [Tretinoin co-treated with Arsenic Trioxide] results in decreased expression of MSMO1 mRNA (PMID 15894607)
- Arsenic Trioxide inhibits the reaction [Tetradecanoylphorbol Acetate results in increased expression of MSR1 mRNA] (PMID 21315065)
- Thioctic Acid inhibits the reaction [Arsenic Trioxide inhibits the reaction [Tetradecanoylphorbol Acetate results in increased expression of MSR1 mRNA]] (PMID 21315065)
- MST1R protein results in decreased susceptibility to Arsenic Trioxide (PMID 20707922)
- MSX2 protein results in decreased susceptibility to Arsenic Trioxide (PMID 20707922)
- MT1A SNP affects the susceptibility to Arsenic Trioxide (PMID 24924344)
- Arsenic Trioxide inhibits the reaction [4-aminophenylarsenoxide binds to MT1G protein] (PMID 26598702)
- Arsenic Trioxide inhibits the reaction [4-aminophenylarsenoxide binds to MT1H protein] (PMID 26598702)
- Arsenic Trioxide inhibits the reaction [4-aminophenylarsenoxide binds to MT1JP protein] (PMID 26598702)
- [Arsenic Trioxide co-treated with Tretinoin] results in increased expression of MT1L mRNA (PMID 38179723)
- Arsenic Trioxide inhibits the reaction [4-aminophenylarsenoxide binds to MT1X protein] (PMID 26598702)
- [Arsenic Trioxide co-treated with Tretinoin] results in increased expression of MT2A mRNA (PMID 38179723)
- Arsenic Trioxide inhibits the reaction [4-aminophenylarsenoxide binds to MT2A protein] (PMID 26598702)
- Atrazine promotes the reaction [Arsenic Trioxide results in increased expression of MT2A mRNA] (PMID 11678611)
- MT2A protein results in decreased susceptibility to Arsenic Trioxide (PMID 23664956)
- Arsenic Trioxide inhibits the reaction [4-aminophenylarsenoxide binds to MT3 protein] (PMID 26598702)
- Arsenic Trioxide inhibits the reaction [4-aminophenylarsenoxide binds to MTAP protein] (PMID 26598702)
- MTF1 gene mutant form affects the susceptibility to Arsenic Trioxide (PMID 30815697)
- Arsenic Trioxide inhibits the reaction [4-aminophenylarsenoxide binds to MTF2 protein] (PMID 26598702)
- MTF2 protein results in increased susceptibility to Arsenic Trioxide (PMID 20707922)
- Arsenic Trioxide inhibits the reaction [4-aminophenylarsenoxide binds to MTFR1L protein] (PMID 26598702)
- Arsenic Trioxide results in increased sumoylation of and results in increased degradation of MTHFD1 protein (PMID 28265077)
- benzyloxycarbonylleucyl-leucyl-leucine aldehyde inhibits the reaction [Arsenic Trioxide results in increased degradation of MTHFD1 protein] (PMID 28265077)
- [Arsenic Trioxide co-treated with apatinib] results in decreased phosphorylation of MTOR protein (PMID 39223679)
- Arsenic Trioxide inhibits the reaction [Sorafenib results in increased expression of MTOR protein] (PMID 25416439)
- Gemcitabine promotes the reaction [Arsenic Trioxide results in decreased phosphorylation of MTOR protein] (PMID 36400307)
- [Tretinoin co-treated with Arsenic Trioxide] results in decreased expression of MTRNR2L1 mRNA (PMID 15894607)
- MTUS1 protein results in decreased susceptibility to Arsenic Trioxide (PMID 20707922)
- MUC3A protein results in decreased susceptibility to Arsenic Trioxide (PMID 20707922)
- MUC3B protein results in decreased susceptibility to Arsenic Trioxide (PMID 20707922)
- MUS81 protein affects the susceptibility to Arsenic Trioxide (PMID 37530740)
- [MUS81 protein affects the susceptibility to Arsenic Trioxide] which affects the susceptibility to Camptothecin (PMID 37530740)
- [MUS81 protein affects the susceptibility to Arsenic Trioxide] which affects the susceptibility to olaparib (PMID 37530740)
- MUTYH protein affects the activity of Arsenic Trioxide (PMID 17101720)
- Arsenic Trioxide inhibits the reaction [4-aminophenylarsenoxide binds to MYBPH protein] (PMID 26598702)
- Acetylcysteine inhibits the reaction [[Arsenic Trioxide co-treated with Cisplatin] results in decreased expression of MYC protein] (PMID 29944906)
- [Arsenic Trioxide co-treated with apatinib] results in decreased expression of MYC protein (PMID 39223679)
- [Arsenic Trioxide co-treated with Aprepitant] results in decreased expression of MYC mRNA (PMID 30145367)
- [Arsenic Trioxide co-treated with Cisplatin] results in decreased expression of MYC mRNA (PMID 29944906)
- [Arsenic Trioxide co-treated with Cisplatin] results in decreased expression of MYC protein (PMID 29944906)
- [Arsenic Trioxide co-treated with Tretinoin] results in decreased expression of MYC mRNA (PMID 38179723)
- [Arsenic Trioxide co-treated with Tretinoin] results in decreased expression of MYC protein (PMID 30093655)
- Arsenic Trioxide inhibits the reaction [Lithium Chloride results in increased expression of MYC protein] (PMID 28901456)
- Arsenic Trioxide inhibits the reaction [MYC protein binds to PRDX3 protein] (PMID 19408305)
- Arsenic Trioxide inhibits the reaction [MYC protein results in increased activity of PRDX3 protein] (PMID 19408305)
- Arsenic Trioxide inhibits the reaction [SP1 protein binds to MYC promoter] (PMID 15761015)
- Arsenic Trioxide promotes the reaction [Tretinoin results in decreased expression of MYC protein] (PMID 30093655)
- [Genistein co-treated with Arsenic Trioxide] results in decreased expression of MYC protein (PMID 21078540)
- [NVP-BKM120 co-treated with Arsenic Trioxide] results in decreased expression of MYC mRNA (PMID 30316766, 31539632)
- RORB protein affects the reaction [Arsenic Trioxide affects the expression of MYC protein] (PMID 38797699)
- [ruxolitinib co-treated with Arsenic Trioxide] results in decreased expression of MYC mRNA (PMID 30012499)
- Tretinoin promotes the reaction [Arsenic Trioxide results in decreased expression of MYC protein] (PMID 30093655)
- VS-5584 promotes the reaction [Arsenic Trioxide results in decreased expression of MYC mRNA] (PMID 29574283)
- 2-(2-amino-3-methoxyphenyl)-4H-1-benzopyran-4-one inhibits the reaction [Arsenic Trioxide results in increased expression of MYLK mRNA] (PMID 32683294)
- MYO5C protein results in decreased susceptibility to Arsenic Trioxide (PMID 20707922)
- [Tretinoin co-treated with Arsenic Trioxide] results in decreased expression of MYO9B protein (PMID 15894607)
- [Tretinoin co-treated with Arsenic Trioxide] results in decreased expression of MYOM1 protein (PMID 15894607)
- Arsenic Trioxide inhibits the reaction [4-aminophenylarsenoxide binds to NABP1 protein] (PMID 26598702)
- Arsenic Trioxide promotes the reaction [N-(4-(1-benzoylpiperidin-4-yl)butyl)-3-(pyridin-3-yl)acrylamide results in decreased expression of NAMPT mRNA] (PMID 28501332)
- N-(4-(1-benzoylpiperidin-4-yl)butyl)-3-(pyridin-3-yl)acrylamide promotes the reaction [Arsenic Trioxide results in decreased expression of NAMPT mRNA] (PMID 28501332)
- [Arsenic Trioxide co-treated with Tretinoin] results in decreased expression of NANOG protein (PMID 30093655)
- ICG 001 affects the reaction [RORB protein affects the reaction [Arsenic Trioxide results in decreased expression of NANOG protein]] (PMID 38797699)
- PTGS2 protein affects the reaction [Arsenic Trioxide results in increased expression of NANOG protein] (PMID 29396848)
- RORB protein affects the reaction [Arsenic Trioxide results in decreased expression of NANOG protein] (PMID 38797699)
- SOX2 protein affects the reaction [Arsenic Trioxide results in increased expression of NANOG protein] (PMID 29396848)
- SOX2 protein affects the reaction [PTGS2 protein affects the reaction [Arsenic Trioxide results in increased expression of NANOG protein]] (PMID 29396848)
- Arsenic Trioxide inhibits the reaction [4-aminophenylarsenoxide binds to NANP protein] (PMID 26598702)
- Arsenic Trioxide inhibits the reaction [4-aminophenylarsenoxide binds to NANS protein] (PMID 26598702)
- Arsenic Trioxide inhibits the reaction [4-aminophenylarsenoxide binds to NAPB protein] (PMID 26598702)
- Arsenic Trioxide inhibits the reaction [4-aminophenylarsenoxide binds to NAPG protein] (PMID 26598702)
- NASP protein results in increased susceptibility to Arsenic Trioxide (PMID 20707922)
- [Arsenic Trioxide co-treated with apatinib] results in decreased expression of NBL1 mRNA (PMID 39223679)
- Arsenic Trioxide inhibits the reaction [4-aminophenylarsenoxide binds to NBPF4 protein] (PMID 26598702)
- 2-(2-amino-3-methoxyphenyl)-4H-1-benzopyran-4-one inhibits the reaction [Arsenic Trioxide promotes the reaction [Tretinoin results in increased expression of NCF1 protein]] (PMID 20615082)
- acetovanillone inhibits the reaction [Arsenic Trioxide affects the localization of NCF1 protein] (PMID 18424721)
- Arsenic Trioxide promotes the reaction [Tretinoin results in increased expression of NCF1 protein] (PMID 20615082)
- Arsenic Trioxide results in increased phosphorylation of and affects the localization of NCF1 protein (PMID 18424721)
- SB 203580 inhibits the reaction [Arsenic Trioxide results in increased phosphorylation of and affects the localization of NCF1 protein] (PMID 18424721)
- Y 27632 inhibits the reaction [Arsenic Trioxide results in increased phosphorylation of and affects the localization of NCF1 protein] (PMID 18424721)
- [Arsenic Trioxide co-treated with Tretinoin] results in increased expression of NCF1C mRNA (PMID 38179723)
- NCF2 mutant form inhibits the reaction [Arsenic Trioxide results in increased abundance of Reactive Oxygen Species] (PMID 22532027)
- NCF2 mutant form inhibits the reaction [Arsenic Trioxide results in increased cleavage of PARP1 protein] (PMID 22532027)
- [Tretinoin co-treated with Arsenic Trioxide] results in increased expression of NCL mRNA (PMID 15894607)
- Arsenic Trioxide inhibits the reaction [4-aminophenylarsenoxide binds to NDOR1 protein] (PMID 26598702)
- [Arsenic Trioxide co-treated with Tretinoin] results in decreased expression of NDRG1 mRNA (PMID 21575456)
- [Arsenic Trioxide co-treated with Tretinoin] results in decreased expression of NDRG1 protein (PMID 21575456)
- [Tretinoin co-treated with Arsenic Trioxide] results in increased expression of NDRG1 mRNA (PMID 15894607)
- Arsenic Trioxide results in increased expression of and results in increased activity of NFE2L1 protein (PMID 16487037)
- Acetylcysteine inhibits the reaction [Arsenic Trioxide affects the localization of NFE2L2 protein] (PMID 19350554, 25003661)
- allicin inhibits the reaction [Arsenic Trioxide results in decreased expression of NFE2L2 protein] (PMID 27561292)
- Arsenic Trioxide promotes the reaction [NFE2L2 protein binds to VMP1 gene] (PMID 38295932)
- Arsenic Trioxide promotes the reaction [Resveratrol results in increased expression of NFE2L2 protein] (PMID 26772155)
- [Arsenic Trioxide results in increased abundance of Arsenic] which results in increased expression of and affects the localization of NFE2L2 protein (PMID 33434570)
- [Arsenic Trioxide results in increased abundance of Arsenic] which results in increased expression of NFE2L2 mRNA (PMID 33434570)
